References for The PTS Lactose-N,N'-Diacetylchitobiose-β-glucoside (Lac) Family (TC 4.A.3)
============================================================

Ab, E., G. Schuurman-Wolters, J. Reizer, M.H. Saier, Jr., K. Dijkstra, R.M. Scheek, and G.T. Robillard. (1997). The NMR side-chain assignments and solution structure of enzyme IIBcellobiose of the phosphoenolpyruvate-dependent phosphotransferase system of Escherichia coli. Prot. Sci. 6: 304-314.
Cao, T.N., P. Joyet, F.M.D. Aké, E. Milohanic, and J. Deutscher. (2019). Studies of the Listeria monocytogenes Cellobiose Transport Components and Their Impact on Virulence Gene Repression. J. Mol. Microbiol. Biotechnol. 29: 10-26.
Cao, Y., X. Jin, E.J. Levin, H. Huang, Y. Zong, M. Quick, J. Weng, Y. Pan, J. Love, M. Punta, B. Rost, W.A. Hendrickson, J.A. Javitch, K.R. Rajashankar, and M. Zhou. (2011). Crystal structure of a phosphorylation-coupled saccharide transporter. Nature 473: 50-54.
Chen, C., M. Zhang, Y. Zhang, X. Jiang, J. Kong, J. Zhou, G. Huang, R. Zhang, H. Li, and Z. Gui. (2025). Genomic and transcriptomic insights into the cellulose-degrading mechanism of Bacillus subtilis DC-11 and its novel cellulose catabolic pathway. Arch. Microbiol. 207: 158.
Combret, V., I. Rincé, R. Cochelin, F. Desriac, C. Muller, D. Soussan, A. Hartke, J. Deutscher, and N. Sauvageot. (2025). Cellodextrin Metabolism and Phosphotransferase System-Catalyzed Uptake in Enterococcus faecalis. Mol. Microbiol. 123: 378-391.
Francl, A.L., J.L. Hoeflinger, and M.J. Miller. (2012). Identification of lactose phosphotransferase systems in Lactobacillus gasseri ATCC 33323 required for lactose utilization. Microbiology 158: 944-952.
Hall, B.G., K. Imai, and C.P. Romano. (1982). Genetics of the lac-PTS system of Klebsiella. Genet Res 39: 287-302.
Imai, K. and B.G. Hall. (1981). Properties of the lactose transport system in Klebsiella sp. strain CT-1. J. Bacteriol. 145: 1459-1462.
Kachroo, A.H., A.K. Kancherla, N.S. Singh, U. Varshney, and S. Mahadevan. (2007). Mutations that alter the regulation of the chb operon of Escherichia coli allow utilization of cellobiose. Mol. Microbiol. 66(6):1382-1395.
Keyhani, N.O. and S. Roseman. (1997). Wild-type Escherichia coli grows on the chitin disaccharide N,N'-diacetylchitobiose, by expressing the cel operon. Proc. Natl. Acad. Sci. USA 94: 14367-14371.
Keyhani, N.O., K. Bacia, and S. Roseman. (2000). The transport/phosphorylation of N,N'-diacetylchitobiose in Escherichia coli. J. Biol. Chem. 275: 33102-33109.
Keyhani, N.O., L.X. Wang, Y.C. Lee, and S. Roseman. (2000). The chitin disaccharide, N,N'-diacetylchitobiose, is catabolized by Escherichia coli and is transported/phosphorylated by the phosphoenolpyruvate: glycose phosphotransferase system. J. Biol. Chem. 275: 33084-33090.
Keyhani, N.O., M.E. Rodgers, B. Demeler, J.C. Hansen, and S. Roseman. (2000). Analytical sedimentation of the IIAChb and IIBChb proteins of the Escherichia coli N,N'-diacetylchitobiose phosphotransferase system. J. Biol. Chem. 275: 33110-33115.
Keyhani, N.O., O. Boudker, and S. Roseman. (2000). Isolation and characterization of IIAChb, a soluble protein of the enzyme II complex required for the transport/phosphorylation of N,N'-diacetylchitobiose in Escherichia coli. J. Biol. Chem. 275: 33091-33101.
Kowalczyk, M., M. Cocaign-Bousquet, P. Loubiere, and J. Bardowski. (2008). Identification and functional characterisation of cellobiose and lactose transport systems in Lactococcus lactis IL1403. Arch. Microbiol. 189(3): 187-196.
Kowolik, C.M. and W. Hengstenberg. (1998). The lactose transporter of Staphylococcus aureus--overexpression, purification and characterization of the histidine-tagged domains IIC and IIB. Eur J Biochem 257: 389-394.
Meibom, K.L., X.B. Li, A.T. Nielsen, C.Y. Wu, S. Roseman, and G.K. Schoolnik. (2004). The Vibrio cholerae chitin utilization program. Proc. Natl. Acad. Sci. USA 101: 2524-2529.
Nguyen, T.X., M.R. Yen, R.D. Barabote, and M.H. Saier, Jr. (2006). Topological predictions for integral membrane permeases of the phosphoenolpyruvate:sugar phosphotransferase system. J. Mol. Microbiol. Biotechnol. 11: 345-360.
Reizer, J., A. Charbit, A. Reizer, and M.H. Saier, Jr. (1996). Novel phosphotransferase system genes revealed by bacterial genome analysis: Operons encoding homologues of sugar-specific permease domains of the phosphotransferase system and pentose catabolic enzymes. Genome Sci. Technol. 1: 53-75.
Reizer, J., S. Bachem, A. Reizer, M. Arnaud, M.H. Saier, Jr., and J. Stülke. (1999). Novel phosphotransferase system genes revealed by genome analysis – the complete complement of PTS proteins encoded within the genome of Bacillus subtilis. Microbiology 145: 3419-3429.
Rosey, E.L. and G.C. Stewart. (1992). Nucleotide and deduced amino acid sequences of the lacR, lacABCD, and lacFE genes encoding the repressor, tagatose 6-phosphate gene cluster, and sugar-specific phosphotransferase system components of the lactose operon of Streptococcus mutans. J. Bacteriol. 174: 6159-6170.
Sadaie, Y., H. Nakadate, R. Fukui, L.M. Yee, and K. Asai. (2008). Glucomannan utilization operon of Bacillus subtilis. FEMS Microbiol. Lett. 279: 103-109.
Tilly, K., A.F. Elias, J. Errett, E. Fischer, R. Iyer, I. Schwartz, J.L. Bono, and P. Rosa. (2001). Genetics and regulation of chitobiose utilization in Borrelia burgdorferi. J. Bacteriol. 183: 5544-5553.
Tobisch, S., P. Glaser, S. Krüger, and M. Hecker. (1997). Identification and characterization of a new β-glucoside utilization system in Bacillus subtilis. J. Bacteriol. 179: 496-506.
Toratani, T., T. Shoji, T. Ikehara, K. Suzuki, and T. Watanabe. (2008). The importance of chitobiase and N-acetylglucosamine (GlcNAc) uptake in N,N'-diacetylchitobiose [(GlcNAc)2] utilization by Serratia marcescens 2,170. Microbiology 154: 1326-1332.
Van Montfort, R.L.M., T. Pijning, K.H. Kalk, J. Reizer, M.H. Saier, Jr., M.M.G.M. Thunnissen, G.T. Robillard, and B.W. Dijkstra. (1997). The structure of an energy-coupling protein from bacteria, IIBcellobiose, reveals similarity to eukaryotic protein tyrosine phosphatases. Structure 5: 217-225.
Vastermark, A. and M.H. Saier, Jr. (2016). Time to Stop Holding the Elevator: A New Piece of the Transport Protein Mechanism Puzzle. Structure 24: 845-846.
Wu, M.C., Y.C. Chen, T.L. Lin, P.F. Hsieh, and J.T. Wang. (2012). Cellobiose-specific phosphotransferase system of Klebsiella pneumoniae and its importance in biofilm formation and virulence. Infect. Immun. 80: 2464-2472.